MNXR154454: 1-Tetradecanoyl-sn-glycerol-3-phosphate O-acyltransferase (16:1(9Z)) (ACP Substrate)

Reaction: 1-tetradecanoyl-2-9-hexadecenoyl-sn-glycerol-3-phosphate + acyl carrier protein = 1-tetradecanoyl-sn-glycerol 3-phosphate + Cis-hexadec-9-enoyl-[acyl-carrier protein] (n-C16:1)
Not balanced or not checked.
Compounds:
- 1-tetradecanoyl-2-9-hexadecenoyl-sn-glycerol-3-phosphate (MNXM1093515; biggM:pa1401619Z)
- acyl carrier protein (named as in the source reaction)
- 1-tetradecanoyl-sn-glycerol 3-phosphate (MNXM1371573; chebi:72683), C17H33O7P, charge -2, SMILES CCCCCCCCCCCCCC(=O)OC[C@@H](O)COP(=O)([O-])[O-]
- Cis-hexadec-9-enoyl-[acyl-carrier protein] (n-C16:1) (MNXM89949; biggM:hdeACP), C27H49N2O8PS*, charge -1, SMILES [*]OP(=O)([O-])OCC(C)(C)C(O)C(=O)NCCC(=O)NCCSC(=O)CCCCCCCC=CCCCCCC

The same reaction in each source database:
- BiGG AGPATACP_MYRS_HDE_h (1-Tetradecanoyl-sn-glycerol-3-phosphate O-acyltransferase (16:1(9Z)) (ACP Substrate)): Acyl carrier protein + 1-tetradecanoyl-2-9-hexadecenoyl-sn-glycerol-3-phosphate = Cis-hexadec-9-enoyl-[acyl-carrier protein] (n-C16:1) + 1-tetradecanoyl-sn-glycerol 3-phosphate
